hsa-miR-4476
Homo sapiens, miRTarBase

Content: experimentally tested microRNA to target interactions; genes are those of the organism named

Weak evidence from HITS-CLIP, PMID 19536157 (6):
ALDH1A3, DFFB, SDR9C7, SUCO, TFDP2, TSPAN11

Weak evidence from HITS-CLIP, PMID 23313552 (3):
ZNF426, ANP32B, CHTOP

Weak evidence from HITS-CLIP, PMID 23824327 (8):
- ALDOA (aldolase, fructose-bisphosphate A)
- CTBS (chitobiase)
- KCNJ10 (potassium inwardly rectifying channel subfamily J member 10)
- TENT4B (terminal nucleotidyltransferase 4B)
- TMEM192 (transmembrane protein 192)
- TMEM87B (transmembrane protein 87B)
- TYW3 (tRNA-yW synthesizing protein 3 homolog)
- WHAMM (WASP homolog associated with actin, golgi membranes and microtubules)

Weak evidence from HITS-CLIP, PMID 27418678 (3):
- DBN1 (drebrin 1)
- PDP2 (pyruvate dehydrogenase phosphatase catalytic subunit 2)
- RTKN2 (rhotekin 2)

Weak evidence from PAR-CLIP, PMID 20371350 (14):
ATOX1, EN2, CDT1, TRIM67, PTBP1, CHORDC1, HRH2, IWS1, UNC119B, DGAT2, BCL2L12, TIMM8A, EPM2AIP1, SET

Weak evidence from PAR-CLIP, PMID 21572407 (14):
- FIG4 (FIG4 phosphoinositide 5-phosphatase)
- SPTLC1 (serine palmitoyltransferase long chain base subunit 1)
- CNN3 (calponin 3)
- TSPYL1 (TSPY like 1)
- SAR1A (secretion associated Ras related GTPase 1A)
- ARID5B (AT-rich interaction domain 5B)
- SPRED3 (sprouty related EVH1 domain containing 3)
- SLC25A44 (solute carrier family 25 member 44)
- AURKA (aurora kinase A)
- PRORP (protein only RNase P catalytic subunit)
- PPIF (peptidylprolyl isomerase F)
- MTHFR (methylenetetrahydrofolate reductase)
- PURB (purine rich element binding protein B)
- SMARCE1 (SWI/SNF related BAF chromatin remodeling complex subunit E1)

Weak evidence from PAR-CLIP, PMID 22012620 (3):
FRK, SULT1B1, SOD2

Weak evidence from PAR-CLIP, PMID 22100165 (8):
- MLLT11 (MLLT11 transcription factor 7 cofactor)
- MMP15 (matrix metallopeptidase 15)
- IKZF5 (IKAROS family zinc finger 5)
- ZBTB4 (zinc finger and BTB domain containing 4)
- CLIC4 (CLIC family member 4)
- IFFO1 (intermediate filament family orphan 1)
- SCML4 (Scm polycomb group protein like 4)
- OR2D2 (olfactory receptor family 2 subfamily D member 2)

Weak evidence from PAR-CLIP, PMID 23446348 (11):
ACTR2 BGN BUB3 CREBZF HOXD8 PPP1R9B RPL35A SLC25A37 SLC7A1 SSU72 STK4

Weak evidence from PAR-CLIP, PMID 23592263 (79):
NOVA2 KLHDC8B RGMB TXNIP TPI1 SEH1L SPINDOC TFAP2A F3 TOB2 HILPDA LGALS3BP TIPE3 GID4 IP6K1 SESN2 REEP5 SAMD4B UBTF PLA2G2F MANEA TBC1D2B IFNLR1 GATAD2B LINC00598
TNRC6B ID3 NFAT5 HDAC5 TMPRSS5 UBE4B VMA21 DNAJC8 ZBTB7B PRRC2B ANKRD45 PABPC1L2B TMEM43 PABPC1L2A SDC2 PACSIN1 KREMEN1 CNNM4 BLOC1S2 RNF111 NXN ZC3HAV1L NECAB3 SNU13 TAOK1
STARD3 PSMD11 NDUFA11 RAB5B WRN ZFYVE27 SEMA4G GPHA2 PPM1H B4GALT1 CES2 NAV2 IGFBP4 SLC7A5 FAM168A DDX11 ABHD2 NLRP6 FARSA CALR CDC42SE1 DDB1 NOLC1 SLC26A9 IDS
VPS4A HMGXB3 SDK1 SDC4

Weak evidence from PAR-CLIP, PMID 24398324 (5):
LONRF3, MAG, PLCG2, SDE2, SYPL1

Weak evidence from PAR-CLIP, PMID 26701625 (40):
- ADGRF2P (adhesion G protein-coupled receptor F2, pseudogene)
- ALDH4A1 (aldehyde dehydrogenase 4 family member A1)
- AMOTL2 (angiomotin like 2)
- BZW1 (basic leucine zipper and W2 domains 1)
- C10orf95 (chromosome 10 open reading frame 95)
- C1orf115 (chromosome 1 open reading frame 115)
- CCDC9B (coiled-coil domain containing 9B)
- CDCP1 (CUB domain containing protein 1)
- CFL1 (cofilin 1)
- CHERP (calcium homeostasis endoplasmic reticulum protein)
- CHP1 (calcineurin like EF-hand protein 1)
- CTXN1 (cortexin 1)
- EIF4H (eukaryotic translation initiation factor 4H)
- ELFN2 (extracellular leucine rich repeat and fibronectin type III domain containing 2)
- FBRS (fibrosin)
- FKBP4 (FKBP prolyl isomerase 4)
- HDGF (heparin binding growth factor)
- LYPLA2 (lysophospholipase 2)
- MIDN (midnolin)
- NACC2 (NACC family member 2)
- NIBAN2 (niban apoptosis regulator 2)
- PHC2 (polyhomeotic homolog 2)
- PTPA (protein phosphatase 2 phosphatase activator)
- PTPN18 (protein tyrosine phosphatase non-receptor type 18)
- RFESD (Rieske Fe-S domain containing)
- RHBDF2 (rhomboid 5 homolog 2)
- RPL13A (ribosomal protein L13a)
- SMARCD1 (SWI/SNF related BAF chromatin remodeling complex subunit D1)
- SOCS7 (suppressor of cytokine signaling 7)
- SPATA2 (spermatogenesis associated 2)
- SYT7 (synaptotagmin 7)
- TMEM127 (transmembrane protein 127)
- TMEM138 (transmembrane protein 138)
- TMEM201 (transmembrane protein 201)
- USP12 (ubiquitin specific peptidase 12)
- USP22 (ubiquitin specific peptidase 22)
- WBP2 (WW domain binding protein 2)
- ZNF436 (zinc finger protein 436)
- ZNF496 (zinc finger protein 496)
- ZNF787 (zinc finger protein 787)

Weak evidence from PAR-CLIP, PMID 27292025 (5):
- C3orf52 (chromosome 3 open reading frame 52)
- MLXIP (MLX interacting protein)
- TMED4 (transmembrane p24 trafficking protein 4)
- LRCH3 (leucine rich repeats and calponin homology domain containing 3)
- DRG1 (developmentally regulated GTP binding protein 1)
